Disease: brain cancer
Species: Homo sapiens
Database: PhosphoSitePlus disease-associated sites

Proteins with increased modification (2):
- AKT1 (AKT serine/threonine kinase 1): S473-p increased; PMID 22975685
- PHF20 (PHD finger protein 20): S291-p increased; PMID 22975685
